Reaction: NADP+ + Sorbitol <-> H+ + NADPH + L-Sorbose (SABIO-RK)
Pathways: Fructose and mannose metabolism; Metabolic pathways
KEGG Reaction: R07346